tecastemizole
Rattus norvegicus, Comparative Toxicogenomics Database, MeSH C106448

Interactions in context:
- tecastemizole inhibits the reaction [FCER1A protein results in increased secretion of HEXB protein] (PMID 9088877)
